Pathway figure: Toll‐like receptors in modulation of cytokine storm signaling in SARS‐CoV‐2‐induced COVID‐19
Paper: Role of toll‐like receptors in modulation of cytokine storm signaling in SARS‐CoV‐2‐induced COVID‐19. Moumita Manik, et al. J Med Virol. 2022 Mar;94(3):869-877. PMC8662021, F4
Candidate Homo sapiens genes, from OCR of the figure and alias matching: TRA-TGC7-1, IL6, STAT3, IL6ST, LRPPRC, IL12A, IL12B

Caption: The cis‐ and trans‐signaling pathway of interleukin (IL)‐6: The cis signaling is mediated by soluble IL‐6R, whereas trans‐signaling is mediated by membrane‐bound IL‐6. Trans‐signaling proceeds with STAT3 activation, transcription of which would result in the synthesis and release of cytokines. However, both the signaling involves gp130 activation
